Pathway: peptidoglycan recycling
Organism: Xanthomonas campestris pv. campestris (strain 8004)

Class: Cell wall biogenesis

Member: Anhydro-N-acetylmuramic acid kinase, gene anmK (XC_3927), UniProt Q4UPQ7, EC 2.7.1.170
  1,6-anhydro-N-acetyl-beta-muramate + ATP + H2O = N-acetyl-D-muramate 6-phosphate + ADP + H(+) [RHEA:24952]
  Function: Catalyzes the specific phosphorylation of 1,6-anhydro-N-acetylmuramic acid (anhMurNAc) with the simultaneous cleavage of the 1,6-anhydro ring, generating MurNAc-6-P. Is required for the utilization of anhMurNAc either imported from the medium or derived from its own cell wall murein, and thus plays a role in cell wall recycling.
  Evidence for the pathway: by sequence model
Member: Beta-hexosaminidase, gene nagZ (XC_2958), UniProt Q4USG7, EC 3.2.1.52
  Hydrolysis of terminal non-reducing N-acetyl-D-hexosamine residues in N-acetyl-beta-D-hexosaminides.
  Location: Cytoplasm
  Evidence for the pathway: by sequence model
